Plicamycin (cpd04563) in ModelSEED biochemistry

formula C52H76O24, charge 0, mass 1084.0; SMILES CO[C@H](C(=O)[C@@H](O)[C@@H](C)O)[C@@H]1Cc2cc3cc(O[C@H]4C[C@@H](O[C@H]5C[C@@H](O)[C@H](O)[C@@H](C)O5)[C@H](O)[C@@H](C)O4)c(C)c(O)c3c(O)c2C(=O)[C@H]1O[C@H]1C[C@@H](O[C@H]2C[C@@H](O[C@H]3C[C@](C)(O)[C@H](O)[C@@H](C)O3)[C@@H](O)[C@@H](C)O2)[C@H](O)[C@@H](C)O1; InChIKey CFCUWKMKBJTWLW-BKHRDMLASA-N

Synonyms: Mithramycin; mithracin; mithramycin

KEGG C12389; MetaCyc CPD-13955

Formed in:
- H2O [inside] + ATP [inside] + Plicamycin [inside] => ADP [inside] + Phosphate [inside] + H+ [inside] + Plicamycin [outside] (rxn18785, EC 3.6.3.44)
Consumed in:
- Plicamycin => 2 H+ + Mithramycin DK (rxn16195)
- NADP + Plicamycin <=> NADPH + H+ + Mithramycin DK (rxn23634, EC 1.1.1.-)